Divinyl chlorophyllide a (cpd08632) in ModelSEED biochemistry

formula C35H31MgN4O5, charge -1, mass 611.0; SMILES C=CC1=C(C)C2=[N]3->[Mg]45<-[N]6=C(C=c7c(C)c(C=C)c([n]74)=C2)[C@@H](C)[C@H](CCC(=O)[O-])C6=C2c4c(c(C)c([n]45)C=C13)C(=O)C2C(=O)OC; InChIKey KJQSADGHCIJNML-OFRAGYPNSA-M

Synonyms: 3,8-divinyl chlorophyllide a; chlorophyllide a2; divinylchlorophyllide a

KEGG C11832; MetaCyc DIVINYLCHLOROPHYLLIDE-A; BiGG dvchlda

Formed in:
- Divinylchlorophyll a => Divinyl chlorophyllide a (rxn04163)
- NADPH + H+ + Divinylprotochlorophyllide + photon (417 to 472 nm, indigo/blue) <=> NADP + Divinyl chlorophyllide a (rxn35390)
- NADPH + H+ + Divinylprotochlorophyllide + photon (608 to 666 nm, orange/red) <=> NADP + Divinyl chlorophyllide a (rxn35391)
- ADP + Phosphate + 2 Oxidized-ferredoxins + bacteriochlorophyllide g <=> H2O + ATP + Divinyl chlorophyllide a + 2 Reduced-ferredoxins (rxn45832, EC 1.3.7.14)
Consumed in:
- NADPH + H+ + Divinyl chlorophyllide a <=> NADP + Chlorophyllide (rxn04159, EC 1.3.1.75)
- NADP + Divinyl chlorophyllide a <=> NADPH + H+ + Divinylprotochlorophyllide (rxn04162, EC 1.3.1.33)
- 2 ADP + 2 Phosphate + Divinyl chlorophyllide a + 2 Oxidized-ferredoxins <=> 2 H2O + 2 ATP + Divinylprotochlorophyllide + 2 Reduced-ferredoxins (rxn45223)
- NADP + Divinyl chlorophyllide a <=> NADPH + H+ + Divinylprotochlorophyllide + hn (rxn46549)
- 2 NADPH + 2 O2 + 2 H+ + Divinyl chlorophyllide a <=> 3 H2O + 2 NADP + chlorophyllide b2 (rxn58446)
- H+ + Phytyl diphosphate + Divinyl chlorophyllide a <=> PPi + 3,8-divinyl chlorophyll a (rxn59798)
- NADPH + O2 + H+ + Divinyl chlorophyllide a <=> H2O + NADP + 71-hydroxychlorophyllide a2 (rxn60563)